Organism: Xanthomonas oryzae pv. oryzae (strain MAFF 311018)

Sub-pathway: L-serine from 3-phospho-D-glycerate
Step 2 of 3: Phosphoserine aminotransferase, gene serC (XOO2268), UniProt Q2P354, EC 2.6.1.52
  O-phospho-L-serine + 2-oxoglutarate = 3-phosphooxypyruvate + L-glutamate [RHEA:14329]
  4-(phosphooxy)-L-threonine + 2-oxoglutarate = (R)-3-hydroxy-2-oxo-4-phosphooxybutanoate + L-glutamate [RHEA:16573]
  Cofactors: pyridoxal 5'-phosphate
  Location: Cytoplasm
  Function: Catalyzes the reversible conversion of 3-phosphohydroxypyruvate to phosphoserine and of 3-hydroxy-2-oxo-4-phosphonooxybutanoate to phosphohydroxythreonine.
  Evidence for the pathway: by sequence model

Pathway: L-serine biosynthesis (amino-acid biosynthesis) in Xanthomonas oryzae pv. oryzae (strain MAFF 311018).
